DNA replication factor C complex, elg1 variant
Organism: Drosophila melanogaster
Complex Portal accession: CPX-2441
Also called: Elg1-C complex; Elg1 PCNA-unloader complex; Elg1 replication factor C-like complex; Elg1-RFC-like complex

DNA-dependent ATPase clamp-unloader complex that acts to remove PCNA (P1791, CPX-543) remaining on DNA after the completion of DNA replication and repair during the S phase of the cell cycle. The complex binds to DNA-loaded PCNA to induce opening of the PCNA ring, leading to the release of elg1-RFC bound-PCNA. Role in sister chromatid cohesion, unloading both unmodified and SUMOylated PCNA from DNA following replication. This is a genome-wide process and follows Okazaki fragment ligation.

Gene Ontology: DNA clamp loader activity (GO:0003689); DNA strand elongation involved in DNA replication (GO:0006271); Elg1 RFC-like complex (GO:0031391); chromatin binding (GO:0003682); nucleus (GO:0005634)

Components:
1. RfC4 (Replication factor C subunit 2, UniProt P53034)
2. elg1 (Enhanced level of genomic instability 1, UniProt Q86BP6)
3. RfC38 (UniProt Q9U9Q1)
4. RfC3 (UniProt Q9VKW3)
5. CG8142 (UniProt Q9VX15)

Evidence: biological system reconstruction evidence based on inference from background scientific knowledge used in manual assertion (ECO:0005547)
References: PMID 24204884